Reaction catalysed:
- acetyl-CoA + n malonyl-CoA + 2n NADPH + 2n H(+) = a long-chain fatty acid + (n+1) CoA + n CO2 + 2n NADP(+)
Pathways recorded on its proteins:
- Lipid metabolism; fatty acid biosynthesis (5)

Swiss-Prot proteins (8 in 8 organisms):
- Anser anser anser (Western greylag goose): FASN (P36189)
- Bos taurus (Bovine): FASN (Q71SP7)
- Capra hircus (Goat): FASN (P08757)
- Gallus gallus (Chicken): FASN (P12276)
- Homo sapiens (Human): FASN (P49327)
- Mus musculus (Mouse): Fasn (P19096)
- Oryctolagus cuniculus (Rabbit): FASN (P07855)
- Rattus norvegicus (Rat): Fasn (P12785)

This is EC 2.3.1.85, fatty-acid synthase system.
Other names: fatty-acid synthase
Class: Transferases (EC 2.-.-.-) > Acyltransferases (EC 2.3.-.-) > Transferring groups other than amino-acyl groups (EC 2.3.1.-)
Comments:
- The animal enzyme is a multifunctional protein catalyzing the reactions of EC 2.3.1.38, EC 2.3.1.39, EC 2.3.1.41, EC 1.1.1.100, EC 4.2.1.59, EC 1.3.1.39 and EC 3.1.2.14. cf. EC 2.3.1.86.
